Hypoacetylaspartia (SMP0000192, PW000094)

Organism: Homo sapiens
Category: Metabolite Pathway / Disease

Summary
Hypoacetylaspartia, also known as N-acetylaspartate (NAA) deficiency is an extremely rare autosomal recessive inborn error of metabolism (IEM) caused by a mutation in the NAT8L gene. This gene encodes the N-acetylaspartate synthase protein, which catalyzes the formation of N-acetyl-L-aspartate from L-aspartate and acetyl-CoA, with CoA and a hydrogen ion being byproducts. This reaction occurs as part of the aspartate metabolism pathway. This disorder is characterized by a deficiency of NAA in the brain, as shown by magnetic resonance spectroscopy (MRS). Symptoms of the disorder include microcephaly, developmental delays, ataxia and seizures, which have been shown to worsen the ataxia. So, only one patient has been diagnosed with Hypoacetylaspartia.

Proteins
D-aspartate oxidase (DDO, Q99489); 4-aminobutyrate aminotransferase, mitochondrial (ABAT, P80404); Glutamate decarboxylase 1 (GAD1, Q99259); Argininosuccinate lyase (ASL, P04424); Asparagine synthetase [glutamine-hydrolyzing] (ASNS, P08243); Adenylosuccinate lyase (ADSL, P30566); Asparagine--tRNA ligase, cytoplasmic (NARS1, O43776); Aspartate--tRNA ligase, cytoplasmic (DARS1, P14868); Argininosuccinate synthase (ASS1, P00966); Aspartoacylase (ASPA, P45381); Adenylosuccinate synthetase isozyme 1 (ADSS1, Q8N142); L-amino-acid oxidase (IL4I1, Q96RQ9); CAD protein (CAD, P27708); Isoaspartyl peptidase/L-asparaginase (ASRGL1, Q7L266)

Metabolites
Acetic acid; Adenosine monophosphate; Adenosine triphosphate; Adenylsuccinic acid; Ammonia; Argininosuccinic acid; Carbamoyl phosphate; Carbon dioxide; Citrulline; D-Aspartic acid; Fumaric acid; Guanosine diphosphate; Guanosine triphosphate; Hydrogen peroxide; Inosinic acid; L-Arginine; L-Asparagine; L-Aspartic acid; L-Glutamic acid; L-Glutamine; Malonic semialdehyde; N-Acetyl-L-aspartic acid; Oxalacetic acid; Oxoglutaric acid; Oxygen; Phosphate; Pyrophosphate; Ureidosuccinic acid; Water; β-Alanine

Steps
1. Transport: D-Aspartic acid [Peroxisome] => D-Aspartic acid [Cytoplasm]
2. Oxygen + Water + D-Aspartic acid <=> Ammonia + Hydrogen peroxide + Oxalacetic acid; catalyst: D-aspartate oxidase (DDO); EC 1.4.3.1; in Peroxisome
3. Transport: Oxalacetic acid [Lysosome] => Oxalacetic acid [Cytoplasm]
4. Transport: Oxalacetic acid [Peroxisome] => Oxalacetic acid [Cytoplasm]
5. Water + N-Acetyl-L-aspartic acid <=> L-Aspartic acid + Acetic acid; catalyst: Aspartoacylase (ASPA); EC 3.5.1.15; in Cytoplasm
6. Transport: L-Aspartic acid [Lysosome] => L-Aspartic acid [Cytoplasm]
7. Water + Oxygen + L-Aspartic acid <=> Oxalacetic acid + Hydrogen peroxide + Ammonia; catalyst: L-amino-acid oxidase (IL4I1); EC 1.4.3.2; in Lysosome
8. L-Aspartic acid + Carbamoyl phosphate <=> Phosphate + Ureidosuccinic acid; catalyst: CAD protein (CAD); in Cytoplasm
9. L-Aspartic acid + Inosinic acid + Guanosine triphosphate <=> Adenylsuccinic acid + Phosphate + Guanosine diphosphate; catalyst: Adenylosuccinate synthetase isozyme 1 (ADSS1); EC 6.3.4.4; in Cytoplasm
10. Adenylsuccinic acid <=> Fumaric acid + Adenosine monophosphate; catalyst: Adenylosuccinate lyase (ADSL); EC 4.3.2.2; in Cytoplasm
11. L-Aspartic acid + Adenosine triphosphate + tRNA(Asp) <=> Adenosine monophosphate + L-Aspartyl-tRNA(Asp) + Pyrophosphate; catalyst: Aspartate--tRNA ligase, cytoplasmic (DARS1); EC 6.1.1.12; in Cytoplasm
12. L-Aspartic acid + Citrulline + Adenosine triphosphate => Adenosine monophosphate + Argininosuccinic acid + Pyrophosphate; catalyst: Argininosuccinate synthase (ASS1); EC 6.3.4.5; in Cytoplasm
13. 2 Argininosuccinic acid => Fumaric acid + L-Arginine; catalyst: Argininosuccinate lyase (ASL); EC 4.3.2.1; in Cytoplasm
14. L-Aspartic acid + Water + Adenosine triphosphate + L-Glutamine <=> Adenosine monophosphate + L-Glutamic acid + L-Asparagine + Pyrophosphate; catalyst: Asparagine synthetase [glutamine-hydrolyzing] (ASNS); EC 6.3.5.4; in Cytoplasm
15. Adenosine triphosphate + L-Asparagine + tRNA(Asn) <=> Adenosine monophosphate + L-Asparaginyl-tRNA(Asn) + Pyrophosphate; catalyst: Asparagine--tRNA ligase, cytoplasmic (NARS1); EC 6.1.1.22; in Cytoplasm
16. L-Asparagine + Water => Ammonia + L-Aspartic acid; catalyst: Isoaspartyl peptidase/L-asparaginase (ASRGL1); in Lysosome
17. L-Aspartic acid => Carbon dioxide + β-Alanine; catalyst: Glutamate decarboxylase 1 (GAD1); EC 4.1.1.15; in Cytoplasm
18. Transport: β-Alanine [Mitochondrial Matrix] => β-Alanine [Cytoplasm]
19. Oxoglutaric acid + β-Alanine => L-Glutamic acid + Malonic semialdehyde; catalyst: 4-aminobutyrate aminotransferase, mitochondrial (ABAT); in Mitochondrion

Linked pathways
Histidine Metabolism (SMP0000044) via L-Aspartic acid; Nicotinate and Nicotinamide Metabolism (SMP0000048) via L-Aspartic acid; Pyrimidine Metabolism (SMP0000046) via β-Alanine; Urea Cycle (SMP0000059) via L-Aspartic acid, Citrulline; beta-Alanine Metabolism (SMP0000007) via L-Aspartic acid; Glycine and Serine Metabolism (SMP0000004) via L-Aspartic acid; Arginine and Proline Metabolism (SMP0000020) via L-Aspartic acid; Pantothenate and CoA Biosynthesis (SMP0000027) via β-Alanine

References
PMID 19807691, PMID 16802720, PMID 15328569, PMID 11310630, PMID 26232224, PMID 25628363, PMID 24121043, PMID 26146495, PMID 2886907, PMID 2565875, PMID 14702039, PMID 9421509, PMID 9801298, PMID 6194510, PMID 6321498, PMID 11941481